Myo-inositol biosynthesis in Trypanosoma brucei brucei

Class: Polyol metabolism

Sub-pathway: myo-inositol from D-glucose 6-phosphate
Step 1 of 2: Inositol-3-phosphate synthase, gene INO1, UniProt Q5QQ46, EC 5.5.1.4
  D-glucose 6-phosphate = 1D-myo-inositol 3-phosphate [RHEA:10716] PMID:16824097
  Cofactors: NAD(+)
  Regulation: Activated by ammonium ions.
  Location: Cytoplasm, cytosol
  Function: Key enzyme in myo-inositol biosynthesis pathway that catalyzes the conversion of glucose 6-phosphate to 1-myo-inositol 1-phosphate in a NAD-dependent manner (PubMed:16246027, PubMed:16824097). Rate-limiting enzyme in the synthesis of all inositol-containing compounds (By similarity). De novo-synthesized myo-inositol is essential for incorporation into GPI (glycosylphosphatidylinositol) glycolipids in the bloodstream form (PubMed:16246027).
  Evidence for the pathway: curator inference
